# HrcA regulon

Organism: Ralstonia metallidurans CH34
Source: RegPrecise 3
Regulator type: Transcription factor
Regulation mode: repressor
Size: 3 genes in 2 operons
Method: comparative genomics reconstruction; positions are relative to the first gene's start codon

Regulated operons:
- rpoH. Site: TTAGCACTCGTCCGGTTCGAGTGCTAA at -96 (score 7.7). Genes: rpoH (Rmet_0272): Heat shock response RNA polymerase sigma factor RpoH (Sigma 32).
- groS-groL. Site: TTAGCACTCGCTGGGGGAGAGTGCTAA at -118 (score 7.6). Genes: groS (Rmet_0615): Heat shock protein 60 family co-chaperone GroES; groL (Rmet_0616): Heat shock protein 60 family chaperone GroEL.

Biological process: Heat shock response
Effector: Heat shock
Regulator family: HrcA
Regulator locus tag: Rmet_1000
Regulog: HrcA - Ralstonia
